Vascular smooth muscle contraction via UTS2-UTS2R-PLCB3 (Human)
GO-CAM causal activity model. Organism: Homo sapiens.
Curated with GO AI HUB. Human UTS2-UTS2R-Gq-PLCB3-IP3R1-MLCK pathway in vascular smooth muscle contraction.

Activities in causal order:
1. inositol 1,4,5-trisphosphate-gated calcium channel activity, enabled by ITPR1 [direct assay: PMID 10620513]
   calcium(2+) (located in endoplasmic reticulum lumen) => calcium(2+) (located in cytosol) [PMID 10620513]
   occurs in: endoplasmic reticulum membrane (part of vascular associated smooth muscle cell) [PMID 7852357]
   part of: phospholipase C-activating G protein-coupled receptor signaling pathway (part of positive regulation of vascular associated smooth muscle contraction) [GO_REF:0000024]
   small-molecule activator (+): 1D-myo-inositol 1,4,5-trisphosphate(6-)
   indirectly positively regulates (+) step 2 (MYLK myosin light chain kinase activity) [curator inference: PMID 15107577]

2. myosin light chain kinase activity, enabled by MYLK [direct assay: PMID 11113114]
   input: MYL9 [GO_REF:0000024]
   occurs in: cytoplasm (part of vascular associated smooth muscle cell) [PMID 20053363]
   part of: positive regulation of vascular associated smooth muscle contraction [GO_REF:0000024]

3. hormone activity, enabled by UTS2 [direct assay: PMID 10499587]
   input: UTS2R [PMID 10499587]
   occurs in: extracellular region [PMID 10499587]
   part of: phospholipase C-activating G protein-coupled receptor signaling pathway (part of positive regulation of vascular associated smooth muscle contraction) [PMID 11020490]
   directly positively regulates (+) step 4 (UTS2R G protein-coupled receptor activity) [direct assay: PMID 10499587]

4. G protein-coupled receptor activity, enabled by UTS2R [direct assay: PMID 41062066]
   input: GNAQ [PMID 41062066]
   occurs in: plasma membrane (part of vascular associated smooth muscle cell) [PMID 27715446]
   part of: phospholipase C-activating G protein-coupled receptor signaling pathway (part of positive regulation of vascular associated smooth muscle contraction) [PMID 11020490]
   directly positively regulates (+) step 5 (GNAQ G protein activity) [curator inference, direct assay: PMID 11020490, PMID 41062066]

5. G protein activity, enabled by GNAQ [direct assay: PMID 37991948]
   input: PLCB3 [PMID 37991948]
   occurs in: cytoplasmic side of plasma membrane (part of vascular associated smooth muscle cell) [PMID 19001095]
   part of: phospholipase C-activating G protein-coupled receptor signaling pathway (part of positive regulation of vascular associated smooth muscle contraction) [PMID 37991948]
   directly positively regulates (+) step 6 (PLCB3 phosphatidylinositol-4,5-bisphosphate phospholipase C activity) [direct assay: PMID 37991948]

6. phosphatidylinositol-4,5-bisphosphate phospholipase C activity, enabled by PLCB3 [direct assay: PMID 37991948]
   1-phosphatidyl-1D-myo-inositol 4,5-bisphosphate(5-) => 1D-myo-inositol 1,4,5-trisphosphate(6-) [PMID 20966218]
   occurs in: cytoplasmic side of membrane (part of vascular associated smooth muscle cell) [PMID 37172014]
   part of: phospholipase C-activating G protein-coupled receptor signaling pathway (part of positive regulation of vascular associated smooth muscle contraction) [PMID 37991948]

Gene products: GNAQ, ITPR1, MYL9, MYLK, PLCB3, UTS2, UTS2R